Pathway figure: Cytoplasmic Ca2+ influxes in plant cells
Paper: The important role of chloroplasts in plant immunity. Lu Rui, et al. Plant Commun. 2025 Aug 11;6(8). PMC12365846, F1
Possible Homo sapiens genes, matched automatically to the figure's text: DND1, MSL2, MSL3

Caption: Cytoplasmic Ca2+ influxes in plant cells.As a second messenger, intracellular Ca2+ plays a crucial role in communication among various cellular organelles. Ca2+ and Ca2+ sensors across multiple organelles, together with downstream reactors, form the Ca2+ signaling pathway to enhance plant immunity. Ca2+ channels are activated after the perception of pathogen-associated molecular patterns (PAMPs) or effectors, leading to an influx of cytoplasmic Ca2+. Ca2+ channels in the chloroplast membrane also contribute to the increase in cytoplasmic Ca2+ levels, although the specific component involved remains unclear. Cytoplasmic Ca2+ is sensed by Ca2+ decoders such as calmodulins (CAMs), calmodulin-like proteins (CMLs), and calcium-dependent protein kinases (CDPKs), and downstream immune responses are subsequently activated. Changes in chloroplastic Ca2+ concentrations are also triggered by PAMPs and are subsequently sensed by chloroplastic Ca2+ sensors such as Ca2+-SENSING RECEPTOR (CAS), which regulate plant immunity in conjunction with other Ca2+ decoders that translocate from the PM or cytoplasm to the chloroplasts. MPKs, mitogen-activated protein kinases; PRR, pattern recognition receptor; ROS, reactive oxygen species; SA, salicylic acid; TFs, transcription factors
